Organism: Homo sapiens
Source: miRTarBase
Content: experimentally tested microRNA to target interactions; genes are those of the organism named

Repressed targets with strong evidence (1):
- IRF2 (interferon regulatory factor 2): Luciferase reporter assay, Western blotting, qRT-PCR (site CUUGCUCUACUUAAUGGCACAUU); PMID 35806321

microRNA: gga-miR-455-5p
